Caption: Ion channel hypothesis for AD pathology. A. Aβ, a 39–43 AA long peptide is cleaved from the single transmembrane spanning precursor, called amyloid precursor protein (APP). B. Aβ undergoes multi-step oligomerization, ranging from the formation of small oligomers to large oligomers (commonly referred to as the ADDLs) to protofibrils to fibrils and plaques. In normal physiological conditions, most of the secreted amyloids remain monomers or small oligomers. C. Several mechanisms for neurotoxic activity of Aβ have been proposed, such as activation of a signaling pathway by extracellular aggregates (fibrils, plagues), induction of oxidative stress due to protein aggregates, or recruitment of factors by intracellular aggregates. Large oligomers (or the ADDLs) may be toxic by non-selectively disrupting cell membrane viability, like a hammer hitting a leaf). Small oligomers (mono- and dimers) fold into the membrane forming ion channels. D. A common denominator for AD toxicity is mainly the gain of intracellular calcium, the severity of toxicity depends upon the level of calcium loading as well as the cell’s defense capability. See [, , , , , ].
Paper: Amyloid beta ion channel: 3D structure and relevance to amyloid channel paradigm. Ratnesh Lal, et al. Biochim Biophys Acta. ;1768(8):1966-1975. PMC2692960, F1
Pathway figure: Ion channel hypothesis for AD pathology
